superpathway of pyrimidine deoxyribonucleoside salvage

Organism: Homo sapiens
Source: HumanCyc 17.1

Identifier: PWY-7200
Pathway class: Pyrimidine Nucleotide Salvage

Reactions in order:
1. H2O + 2'-deoxycytidine => ammonia + 2'-deoxyuridine (EC 3.5.4.5; CYTIDEAM-RXN)
   enzyme: Activation-induced cytidine deaminase, encoded by AICDA
   enzyme: 2'-deoxycytidine deaminase, encoded by CDA; evidence: experimental, PMID 7923172. Note: This enzyme catalyzes the deamination of cytidine and 2'-deoxycytidine to the respective uridine and 2'-deoxyuridine nucleosides. The enzyme was purified 47,000-fold to homogeneity from human placenta and found to be a homotetramer [PMID 7923172]. Using a partial amino acid sequence to design PCR primers, a cDNA has been amplified from a human liver cDNA library.The gene has been expressed in Escherichia coli, and the recombinant protein had a high cytidine deaminase activity [PMID 7923172]. In an independent study a different cDNA has been isolated and used for expression in E. coli with similar results [PMID 8422236]. That study also showed that the mRNA is highly expressed in granulocytes, while expression is very low in fibroblasts, chondrocytes, monocytes, and T- as well as B-cell lines. A later study showed that the enzyme is a potent growth inhibitor of granulocyte-macrophage colony-forming cells, most probably by depleting the cytidine and deoxycytidine pool required for DNA synthesis [PMID 9596658]. The gene has been assigned to chromosome 1 band p35-p36.2 [PMID 8001985]. It consists of four exons and one major and multiple minor transcription initiation sites [PMID 9878810]. The crystal structure of the human enzyme has been reported as a complex with a tight-binding inhibitor, diazepinone riboside [PMID 15689149].
2. 2'-deoxyuridine + ATP => ADP + H+ + dUMP (EC 2.7.1.21, 2.7.1.145; DURIDKI-RXN)
   enzyme: Thymidine kinase, cytosolic, encoded by TK1; located in cytoplasm
   enzyme: thymidine kinase, encoded by TK2; located in mitochondrion; evidence: experimental, PMID 9989599. Note: Thymidine kinase is a mitochondrial specific enzyme that phosphorylates thymidine, deoxyuridine and deoxycytidine and other nucleoside analogs [PMID 9989599]. Defects in the TK2 gene give rise to mitochondrial DNA depletion syndrome type 2 characterized by muscle weakness associated with depletion of mitochondrial DNA [PMID 12391347].
3. 5,10-methylenetetrahydrofolate + dUMP => 7,8-dihydrofolate + dTMP (EC 2.1.1.45; THYMIDYLATESYN-RXN)
   enzyme: thymidylate synthase, encoded by TYMS; evidence: experimental, PMID 2656695. Note: Thymidylate synthase catalyzes the reaction EC 2.1.1.45 which yields dTMP as a byproduct [PMID 9148948]. Due to its role in the synthesis of dTMP and hence DNA it has become a chemotherapeutic target in the treatment of some cancers. Indeed, high levels of thymidine kinase expression are associated with poor prognosis in certain carcinomas [PMID 11804689]. The enzyme is also found in mitochondria where it plays a role in dTMP synthesis for mitochondrial replication [PMID 21876188].
4. thymidine + ATP => ADP + H+ + dTMP (EC 2.7.1.21, 2.7.1.145; THYKI-RXN)
   enzyme: thymidine kinase, encoded by TK2; located in mitochondrion; evidence: experimental, PMID 9989599. Note: Thymidine kinase is a mitochondrial specific enzyme that phosphorylates thymidine, deoxyuridine and deoxycytidine and other nucleoside analogs [PMID 9989599]. Defects in the TK2 gene give rise to mitochondrial DNA depletion syndrome type 2 characterized by muscle weakness associated with depletion of mitochondrial DNA [PMID 12391347].
   enzyme: Thymidine kinase, cytosolic, encoded by TK1; located in cytoplasm
5. ATP + dTMP => ADP + dTDP (EC 2.7.4.12, 2.7.4.13, 2.7.4.9; DTMPKI-RXN)
   enzyme: thymidylate kinase, encoded by DTYMK; evidence: experimental, PMID 8024690. Note: Thymidylate kinase catalyzes the phosphorylation of dTMP to dTDP in the presence of ATP and Mg2+ [PMID 8024690]. It is an essential enzyme in maintaining cellular dTTP pools for DNA synthesis. It also plays a role in the synthesis of pyrimidine nucleotide analogs. The human DTYMK gene expressed in yeast lacking endogenous dTMP kinase activity was sufficient to sustain the cell's nuclear mitotic division [PMID 2017365].
   follows step 3
6. dTDP + ATP => ADP + dTTP (EC 2.7.4.6; DTDPKIN-RXN)
   enzyme: Nucleoside diphosphate kinase homolog 5, encoded by NME5
   enzyme: Putative nucleoside diphosphate kinase, encoded by O60361
   enzyme: nucleoside diphosphate kinase, encoded by NME4; located in mitochondrion; evidence: experimental, PMID 9098850. Note: Nucleotide diphosphate (NDP) kinases are ubiquitious hexameric enzymes that catalyze the exchange of γ phosphates between nucleoside di and triphosphates. They all have a conserved histidine residue that is transiently phosphorylated during the catalytic reaction [PMID 9099850]. These enzymes play a vital role in maintaining a balance in cellular nucleoside phosphates. NDP kinases are localized to different cellular compartments. This novel enzyme was discovered by screening a human gastric cDNA library. It was found to localize to the mitochondria where it is associated with the mitochondrial membrane [PMID 10799505]. It may play a role in maintaining nucleoside phosphates for proper mitchondrial function.
   enzyme: Nucleoside diphosphate kinase 3, encoded by NME3
   enzyme: Nucleoside diphosphate kinase 6, encoded by NME6
   enzyme: Nucleoside diphosphate kinase 7, encoded by NME7
   enzyme: dTDP kinase, encoded by NME1 + NME2; evidence: experimental, PMID 9924799. Note: The eukaryotic nucleoside diphosphate kinase is a hexamer composed of any combination of nucleoside diphosphate kinase A and nucleoside diphosphate kinase B subunits (most prokaryotes have a tetrameric enzyme). The subunits are encoded by the HS00300 and HS04463 genes, respectively, both of which are located on chromosome 17 [PMID 1988104, 8406509, 7685630, 8270257]. The enzyme is expressed ubiquitously [PMID 11998956]. The enzyme is multifunctional, and catalyzes the following biochemical reactions [PMID 12009894]: (1) Phosphotransferring activity from mainly ATP to cognate NDPs generating nucleoside triphosphates (NTPs). (2) Autophosphorylation activity from ATP and GTP. (3) Protein kinase (phosphotransferring) activity phosphorylating proteins such as myelin basic protein. Both subunits have been cloned, expressed in E. coli, and purified to homogeneity [PMID 9488696]. nucleoside diphosphate kinase A has been crystallized [PMID 11835509]. While NDP kinase can function to provide NTPs as a housekeeping enzyme, it also has some other functions. NDK-A and -B were shown to be identical to the tumor suppressor proteins nm23-H1 and nm23-H2, respectively. The proteins have been demonstrated to be powerful metastasis suppressors [PMID 2509941, 7916650, 9513729, 11776896, 11319942, 11918081]. In addition, the proteins may play a role in signal transduction [PMID 12848342, 12848341]. The enzyme has been found as a key molecule in breast tumor angiogenesis [PMID 18851697]. Mutations in the genes were linked to several types of tumors [PMID 2015608, 11960382, 12452062, 12174914, 12405283, 12137595].
7. 2'-deoxycytidine + a nucleoside triphosphate => a nucleoside diphosphate + H+ + dCMP (EC 2.7.1.74; DEOXYCYTIDINE-KINASE-RXN)
   enzyme: 2'-deoxycytidine kinase, encoded by DCK; evidence: experimental, PMID 1406603. Note: Despite of its name, deoxycytidine kinase catalyzes the phosphorylation of not only 2'-deoxycytidine but also 2'-deoxyadenosine and 2'-deoxyguanosine [PMID 3030413, 7494863]. The enzyme is a salvage-pathway enzyme, catalyzing the initial conversion of these three nucleosides into their monophosphate forms. It can utilize either ATP or UTP as phosphoryl donors, and based on comparison of in vitro kinetic data of cytarabine phosphorylation by both compounds it has been suggested that UTP is the in vivo relevant donor [PMID 2021937, 1406603]. In addition, the enzyme has the ability to phosphorylate deoxynucleosides of the non-physiological L-chirality [PMID 8385948]. The enzyme was shown to be a homodimer of identical 30 kDa subunits [PMID 2013338], and is located in the nucleus [PMID 9342341]. A cDNA encoding the enzyme has been isolated from a T-lymphoblast cDNA library and expressed in Escherichia coli. The cDNA was also transfecrted into murine L cells deficient for the enzyme, resulting in a 400-fold increase in 2'-deoxycytidine phosphorylating activity [PMID 1996353]. The gene has been assigned to chromosome 4 band q13.3-q21.1 [PMID 8406512]. The gene extends over more than 34 kilobases and the coding region is composed of 7 exons [PMID 8421671]. In addition to its normal function, the enzyme is responsible for the phosphorylation and pharmacological activation of several nucleoside analog prodrugs, including the anti-cancer drugs cytarabine, gemcitabine, cladribine and fludarabine and the anti-viral drugs lamivudine and emtracitabine [PMID 11830489, 11952160]. The crystal structures of the enzyme were determined as ternary complexes with the two enantiomeric forms of deoxyadenosine (D and L) as well as with multiple nucleoside analogs, and with either UDP or ADP bound to the donor site [PMID 12808445, 16421443, 17530837, 18377927].
   follows step 1
8. dCMP + ATP => ADP + dCDP (EC 2.7.4.13, 2.7.4.14, 2.7.4.25; RXN-7913)
   enzyme: UMP-CMP kinase 2, mitochondrial, encoded by CMPK2
   enzyme: dCMP kinase, encoded by CMPK1; located in cytoplasm; evidence: experimental, PMID 11912132. Note: UMP/CMP kinase plays a crucial role in the formation of UDP, CDP, and dCDP, which are required for cellular nucleic acid synthesis. The human HS08663 gene, which encodes the enzyme, has been cloned, expressed it in Escherichia coli, and purified it to homogeneity [PMID 11912132]. The recombinant enzyme was almost inactive, but its activity could be activated by DTT, 2-mercaptoethanol, or reduced thioredoxin. UMP and CMP are much better substrates than dCMP. The enzyme can use all of the nucleoside triphosphates as phosphate donors, with ATP and dATP being the best donors and CTP being the poorest. The enzyme could also phosphorylate deoxycytidine analogue monophosphates, some of which are important anticancer and antiviral drugs [PMID 10462544].
9. dCDP + ATP => ADP + dCTP (EC 2.7.4.6; DCDPKIN-RXN)
   enzyme: Nucleoside diphosphate kinase 3, encoded by NME3
   enzyme: dCDP kinase, encoded by NME1 + NME2; evidence: experimental, PMID 9924799. Note: The eukaryotic nucleoside diphosphate kinase is a hexamer composed of any combination of nucleoside diphosphate kinase A and nucleoside diphosphate kinase B subunits (most prokaryotes have a tetrameric enzyme). The subunits are encoded by the HS00300 and HS04463 genes, respectively, both of which are located on chromosome 17 [PMID 1988104, 8406509, 7685630, 8270257]. The enzyme is expressed ubiquitously [PMID 11998956]. The enzyme is multifunctional, and catalyzes the following biochemical reactions [PMID 12009894]: (1) Phosphotransferring activity from mainly ATP to cognate NDPs generating nucleoside triphosphates (NTPs). (2) Autophosphorylation activity from ATP and GTP. (3) Protein kinase (phosphotransferring) activity phosphorylating proteins such as myelin basic protein. Both subunits have been cloned, expressed in E. coli, and purified to homogeneity [PMID 9488696]. nucleoside diphosphate kinase A has been crystallized [PMID 11835509]. While NDP kinase can function to provide NTPs as a housekeeping enzyme, it also has some other functions. NDK-A and -B were shown to be identical to the tumor suppressor proteins nm23-H1 and nm23-H2, respectively. The proteins have been demonstrated to be powerful metastasis suppressors [PMID 2509941, 7916650, 9513729, 11776896, 11319942, 11918081]. In addition, the proteins may play a role in signal transduction [PMID 12848342, 12848341]. The enzyme has been found as a key molecule in breast tumor angiogenesis [PMID 18851697]. Mutations in the genes were linked to several types of tumors [PMID 2015608, 11960382, 12452062, 12174914, 12405283, 12137595].
   enzyme: nucleoside diphosphate kinase, encoded by NME4; located in mitochondrion; evidence: experimental, PMID 9099850. Note: Nucleotide diphosphate (NDP) kinases are ubiquitious hexameric enzymes that catalyze the exchange of γ phosphates between nucleoside di and triphosphates. They all have a conserved histidine residue that is transiently phosphorylated during the catalytic reaction [PMID 9099850]. These enzymes play a vital role in maintaining a balance in cellular nucleoside phosphates. NDP kinases are localized to different cellular compartments. This novel enzyme was discovered by screening a human gastric cDNA library. It was found to localize to the mitochondria where it is associated with the mitochondrial membrane [PMID 10799505]. It may play a role in maintaining nucleoside phosphates for proper mitchondrial function.
   enzyme: Nucleoside diphosphate kinase homolog 5, encoded by NME5
   enzyme: Nucleoside diphosphate kinase 6, encoded by NME6
   enzyme: Putative nucleoside diphosphate kinase, encoded by O60361
   enzyme: Nucleoside diphosphate kinase 7, encoded by NME7

Genes (17): AICDA, CDA, TK1, TK2, TYMS, DTYMK, NME5, O60361, NME4, NME3, NME6, NME7, NME1, NME2, DCK, CMPK2, CMPK1
